L-alanyl-[peptidyl-carrier protein] (cpd42989) in ModelSEED biochemistry

Formed in:
- ATP + L-Alanine + holo-[peptidyl-carrier protein] <=> PPi + AMP + L-alanyl-[peptidyl-carrier protein] (rxn55129)
- (L-alanyl)adenylate + holo-[peptidyl-carrier protein] <=> AMP + H+ + L-alanyl-[peptidyl-carrier protein] (rxn55130)